Atp6v0e (MGI:MGI:1328318)
Organism: Mus musculus
Type: Gene Ontology causal activity model

Annotated activities:
- Atp6v0e acts causally upstream of or within proton transmembrane transport [sequence orthology: PMID 9556572]
Other statements:
- Atp6v0e (located in membrane) [sequence orthology: PMID 9556572]